microRNA: mmu-miR-1942
Species: Mus musculus
Database: miRTarBase
Content: experimentally tested microRNA to target interactions; genes are those of the organism named

Weak evidence from HITS-CLIP, PMID 19536157 (1):
Alkbh1

Weak evidence from HITS-CLIP, PMID 21258322 (5):
- Fbxo21 (F-box protein 21)
- Kcnj16 (potassium inwardly-rectifying channel, subfamily J, member 16)
- Ccdc116 (coiled-coil domain containing 116)
- Dusp2 (dual specificity phosphatase 2)
- Wfdc13 (WAP four-disulfide core domain 13)

Weak evidence from HITS-CLIP, PMID 23597149 (2):
Pcyt1b, Nhlh2

Weak evidence from HITS-CLIP, PMID 25083871 (6):
Arl6ip6 Dip2b Slc8a1 Rapgef3 Zfp760 Il17ra
